# The Bacteriocin: Enterocin/Pediocin (BEP) Family (TC 9.A.59)

Transporter Classification Database family. Class 9: Incompletely Characterized Transport Systems; subclass 9.A: Recognized transporters of unknown biochemical mechanism.

These small bacteriocins exhibit antimicrobial activity and some (ENtA and ENtB) exhibit synergism. They are cytolytic and may form pores in the membranes of target bacteria. Both Gram-positive bacteria and some Gram-negative bacteria are killed (Cintas et al., 1998; Martín-Platero et al., 2006; 2008).